Tendon cell fate enabled by scxa Drer
GO-CAM causal activity model. Organism: Danio rerio.

Activities:
1. activity of scxa [mutant phenotype: PMID 39216481]
   is causally upstream of or within tendon cell differentiation [mutant phenotype: PMID 39216481]

2. activity of ebf1a [mutant phenotype: PMID 39216481]
   is causally upstream of or within tendon cell differentiation [mutant phenotype: PMID 39216481]

3. activity of ebf3a [mutant phenotype: PMID 39216481]
   is causally upstream of or within tendon cell differentiation [mutant phenotype: PMID 39216481]

Gene products: ebf1a, ebf3a, scxa